MNXR106069: Resistance-Nodulation-Cell Division (RND)

Reaction: hydrogencarbonate [side 1] + Glutathionyl-leuc4 [side 1] + glycolithocholate [side 2] = hydrogencarbonate [side 2] + Glutathionyl-leuc4 [side 2] + glycolithocholate [side 1]
Mass and charge balanced. Transport between compartments.
EC numbers: 2.A.60.1.14

The same reaction in each source database:
- BiGG r2172 (Resistance-Nodulation-Cell Division (RND)): Bicarbonate [extracellular] + Glycolithocholate [cytosol] + Glutathionyl-leuc4 [extracellular] = Bicarbonate [cytosol] + Glycolithocholate [extracellular] + Glutathionyl-leuc4 [cytosol]
